Pathway: urea degradation
Organism: Marinobacter nauticus (strain ATCC 700491 / DSM 11845 / VT8) (Marinobacter aquaeolei)

Class: Nitrogen metabolism

Sub-pathway: CO(2) and NH(3) from urea (urease route)
Step 1 of 1: Urease subunit gamma, gene ureA (Maqu_2995), UniProt A1U500, EC 3.5.1.5
  urea + 2 H2O + H(+) = hydrogencarbonate + 2 NH4(+) [RHEA:20557]
  Location: Cytoplasm
  Evidence for the pathway: by sequence model
Step 1 of 1: Urease subunit beta, gene ureB (Maqu_2994), UniProt A1U4Z9, EC 3.5.1.5
  urea + 2 H2O + H(+) = hydrogencarbonate + 2 NH4(+) [RHEA:20557]
  Location: Cytoplasm
  Evidence for the pathway: by sequence model
Step 1 of 1: Urease subunit alpha, gene ureC (Maqu_2993), UniProt A1U4Z8, EC 3.5.1.5
  urea + 2 H2O + H(+) = hydrogencarbonate + 2 NH4(+) [RHEA:20557]
  Cofactors: Ni cation
  Location: Cytoplasm
  Evidence for the pathway: by sequence model
